3-Oxo-hydroxysteroid
KEGG compound C02942

Properties
* Formula: C21H30O4
* Exact mass: 346.2144
* Mol weight: 346.4605

Cross-references
* PubChem: 5861
* ChEBI: 182766
* PDB-CCD: C0R[PDBj]
* NIKKAJI: J1.481.849I
